africanol + reduced [NADPH--hemoprotein reductase] + O2 = 4-hydroxyafricanol + oxidized [NADPH--hemoprotein reductase] + H2O + H(+)
Rhea reaction RHEA:85627

Left side:
- africanol: CHEBI:234485; formula C15H26O, charge 0; SMILES C[C@H]1CC[C@H]2[C@]3(C)C[C@@H]3CC(C)(C)C[C@@]12O
- reduced [NADPH--hemoprotein reductase]: GENERIC:11964; reactive part FMNH2 (CHEBI:57618)
- O2 [dioxygen]: CHEBI:15379; formula O2, charge 0; SMILES O=O
Right side:
- 4-hydroxyafricanol: CHEBI:234487; formula C15H26O2, charge 0; SMILES C[C@H]1C(O)C[C@H]2[C@]3(C)C[C@@H]3CC(C)(C)C[C@@]12O
- oxidized [NADPH--hemoprotein reductase]: GENERIC:11965; reactive part FMN (CHEBI:58210)
- H2O [water]: CHEBI:15377; formula H2O, charge 0; SMILES O
- H(+) [hydron]: CHEBI:15378; formula H, charge 1; SMILES [H+]
Reaction SMILES (left to right): [H][C@@]12CC(C)(C)C[C@@]3(O)[C@@H](C)CC[C@@]3([H])[C@]1(C)C2.CC1=C(C)C=C2C(=C1)NC1=C(NC(=O)NC1=O)N2C[C@H](O)[C@H](O)[C@H](O)COP(=O)([O-])[O-].O=O>>[H][C@@]12CC(C)(C)C[C@@]3(O)[C@@H](C)C(O)C[C@@]3([H])[C@]1(C)C2.CC1=C(C)C=C2C(=C1)/N=C1/C(=O)[N-]C(=O)N=C1N2C[C@H](O)[C@H](O)[C@H](O)COP(=O)([O-])[O-].[H]O[H].[H+]
Status: approved, chemically balanced.

Enzymes curated in Swiss-Prot (1 proteins, 1 organisms):
- Amphichorda felina (Entomopathogenic fungus) (Beauveria felina): Cytochrome P450 monooxygenase ifeB (P9WEE8; physiological direction left-to-right; experimental; PMID:39915105)

Literature: PMID:39915105
